Reaction: H+ + NADPH + Methyl methanethiolsulfonate <-> NADP+ + Reduced methyl methanethiolsulfonate (SABIO-RK)

Plasmodium falciparum: thioredoxin-disulfide reductase (EC 1.8.1.9).
  H+ + Methyl methanethiolsulfonate + NADPH => Reduced methyl methanethiolsulfonate + NADP+; rate law Michaelis-Menten; recombinant; pH 7, 25 °C; concentration(Methyl methanethiolsulfonate) 0.0005 to 0.04 M, kcat 106 ± 3.1 s^-1, kcat/Km(NADPH) 3.84e+04 M^-1 s^-1, Km(Methyl methanethiolsulfonate) 0.00277 ± 0.00025 M, concentration(unknown compound) 6e-09 M, concentration(NADPH) 0.0002 M
Plasmodium falciparum: thioredoxin-disulfide reductase (EC 1.8.1.9), TRXR (Q25861). Source: Mechanism-based inactivation of thioredoxin reductase from Plasmodium falciparum by Mannich bases. Implication for cytotoxicity (PMID 14609342).
  H+ + Methyl methanethiolsulfonate + NADPH => Reduced methyl methanethiolsulfonate + NADP+; rate law Michaelis-Menten; recombinant; pH 7, 25 °C; kcat/Km(Methyl methanethiolsulfonate) 2.1e+04 M^-1 s^-1, concentration(Methyl methanethiolsulfonate) 0.0005 to 0.04 M, concentration(unknown compound) 6e-09 M, kcat 45.5 ± 0.84 s^-1, Km(Methyl methanethiolsulfonate) 0.00217 ± 0.00016 M, concentration(NADPH) 0.0002 M
  NADPH + Methyl methanethiolsulfonate + H+ => NADP+ + Reduced methyl methanethiolsulfonate; rate law Michaelis-Menten; recombinant; pH 7, 25 °C; kcat/Km(Methyl methanethiolsulfonate) 1.38e+04 M^-1 s^-1, concentration(NADPH) 0.0002 M, Km(Methyl methanethiolsulfonate) 0.00371 ± 0.00042 M, concentration(Methyl methanethiolsulfonate) 0.0005 to 0.04 M, kcat 51.3 ± 1.81 s^-1, concentration(unknown compound) 6e-09 M